LEF1: innate immunity interactions
Curated in InnateDB. Organism: Homo sapiens.

- BCL2 interacts with LEF1 (physical association; BCL2 dna). chromatin immunoprecipitation assay, T cell, T-lymphocyte cell line, PMID 21795403
- CTNNB1 interacts with LEF1 (physical association). pull down, PMID 15728254; affinity chromatography technology, PMID 16204248; affinity chromatography technology, PMID 15684397; affinity chromatography technology, PMID 12748295; affinity chromatography technology, PMID 11835406; affinity chromatography technology, PMID 10958684; affinity chromatography technology, PMID 12077367; affinity chromatography technology, PMID 18296023; affinity chromatography technology, PMID 9419974; affinity chromatography technology, PMID 15525529; anti bait coimmunoprecipitation, PMID 20123964
- CTNNB1 physically interacts with LEF1 (physical interaction). coimmunoprecipitation, epithelial cell, colorectal adenocarcinoma cell line, PMID 9419974; anti tag coimmunoprecipitation, kidney cell line, PMID 9419974; coimmunoprecipitation, epithelial cell, prostate adenocarcinoma cell, PMID 15684397; anti tag coimmunoprecipitation, kidney cell line, PMID 12077367; pull down, PMID 18077326; pull down, PMID 16510875; pull down, PMID 16510874; pull down, PMID 10890911; two hybrid, PMID 8757136; coimmunoprecipitation, PMID 15525529; pull down, PMID 15768032; pull down, PMID 15728254; anti tag coimmunoprecipitation, PMID 17517646
- EPHB4 interacts with LEF1 (physical association; LEF1 dna). chromatin immunoprecipitation assay, epithelial cell, prostate cancer cell line, PMID 25724901
- LEF1 interacts with BIRC5 (physical association; BIRC5 dna). chromatin immunoprecipitation assay, T cell, T-lymphocyte cell line, PMID 21795403
- LEF1 interacts with CTNNAL1 (physical association; CTNNAL1 dna). electrophoretic mobility supershift assay, epithelial cell of lung, lung, PMID 22359570
- LEF1 interacts with EGR1 (physical association; LEF1 dna). chromatin immunoprecipitation assay, lymphocyte, chronic myeloid leukemia cell line, PMID 20690147
- LEF1 interacts with MITF (physical association). pull down, fibroblast, kidney, PMID 12048204; pull down, fibroblast, kidney, PMID 12032083; affinity chromatography technology, PMID 12032083
- LEF1 interacts with MITF (physical association; MITF dna). pull down, fibroblast, kidney, PMID 12048204; pull down, fibroblast, kidney, PMID 12032083; affinity chromatography technology, PMID 12032083
- LEF1 interacts with MITF (transcriptional regulation; MITF dna). electrophoretic mobility shift assay, melanoma cell, PMID 12048204
- LEF1 interacts with PITX2 (physical association). pull down, PMID 15728254
- LEF1 physically interacts with APC (physical interaction). pull down, PMID 15525529
- LEF1 physically interacts with DCT (physical interaction; DCT dna). electrophoretic mobility shift assay, PMID 12032083
- LEF1 physically interacts with Kpna1 (physical interaction). pull down, PMID 8631802; two hybrid, PMID 8631802
- LEF1 physically interacts with Kpna2 (physical interaction). pull down, PMID 8631802; two hybrid, PMID 8631802
- LEF1 physically interacts with MITF (physical interaction). chromatin immunoprecipitation assays, melanoma cell line, PMID 15024079
- LEF1 physically interacts with POU3F2 (physical interaction; POU3F2 dna). chromatin immunoprecipitation assays, melanoma cell line, PMID 15024079
- MYB interacts with LEF1 (physical association). affinity chromatography technology, PMID 21795403; anti bait coimmunoprecipitation, T cell, T-lymphocyte cell line, PMID 21795403
- SMAD7 physically interacts with LEF1 (physical interaction). coimmunoprecipitation, epithelial cell, prostate adenocarcinoma cell, PMID 15684397